Iron-sulfur cluster biosynthesis in Buchnera aphidicola subsp. Acyrthosiphon pisum (strain Tuc7)

Class: Cofactor biosynthesis

Member: Cysteine desulfurase IscS, gene iscS (BUAPTUC7_595), UniProt B8D8B6, EC 2.8.1.7
  (sulfur carrier)-H + L-cysteine = (sulfur carrier)-SH + L-alanine [RHEA:43892]
  Cofactors: pyridoxal 5'-phosphate
  Location: Cytoplasm
  Evidence for the pathway: by sequence model
